Reaction: NADH + Imidazole 4 acetate = imidazole-4-acetaldehyde + NAD(+) + H2O
Not balanced or not checked.

The same reaction in each source database:
- BiGG: 2 H+ + Nicotinamide adenine dinucleotide - reduced + Imidazole 4 acetate C5H6N2O2 = H2O H2O + Nicotinamide adenine dinucleotide + Imidazole 4 acetaldehyde C5H7N2O

Names: Aldehyde dehydrogenase NAD; aldehyde dehydrogenase (NAD(+))
EC numbers: 1.2.1.3 (aldehyde dehydrogenase (NAD(+)))
Source identifiers: BiGG ALDD20x_1
MetaNetX MNXR152948
